1 reaction in ModelSEED biochemistry, ordered through shared intermediates.

1. unnamed reaction (rxn43778): CoM + HTP + 2 Oxidized-ferredoxins <=> 2 H+ + CoM-S-S-CoB + 2 Reduced-ferredoxins. EC 1.8.7.3

These steps belong to the MetaCyc pathway coenzyme B/coenzyme M regeneration II (ferredoxin-dependent).
Classes: Coenzyme B/Coenzyme M Regeneration; Cofactor, Prosthetic Group, Electron Carrier, and Vitamin Biosynthesis